# Malate dehydrogenase, mitochondrial (gene MDH2, UniProt P40926, HMDBP00858, locus 7cen-q22)

Organism: Homo sapiens
EC: 1.1.1.37, 1.1.1.-
Location: Mitochondrion matrix
General function: Involved in oxidoreductase activity, acting on the CH-OH group of donors, NAD or NADP as acceptor
Domains: Ldh_1_C (PF02866), Ldh_1_N (PF00056)

## Reactions
reaction R00342 (experimental data)

## Pathways
2-ketoglutarate dehydrogenase complex deficiency (SMP00549); Citrate cycle (TCA cycle) (map00020); Citric Acid Cycle (SMP00057); Congenital lactic acidosis (SMP00546); Fructose-1,6-diphosphatase deficiency (SMP00562); Fumarase deficiency (SMP00547); Glutaminolysis and Cancer (SMP02298); Glycogen Storage Disease Type 1A (GSD1A) or Von Gierke Disease (SMP00374); Glycogenosis, Type IA. Von gierke disease (SMP00581); Glycogenosis, Type IB (SMP00573); Glycogenosis, Type IC (SMP00574); Glycolysis / Gluconeogenesis (map00010); Glyoxylate and dicarboxylate metabolism (map00630); Malate-Aspartate Shuttle (SMP00129); Mitochondrial complex II deficiency (SMP00548); Phosphoenolpyruvate carboxykinase deficiency 1 (PEPCK1) (SMP00560); Pyruvate dehydrogenase deficiency (E2) (SMP00551); Pyruvate dehydrogenase deficiency (E3) (SMP00550); Pyruvate metabolism (map00620); The oncogenic action of 2-hydroxyglutarate (SMP02291); The oncogenic action of D-2-hydroxyglutarate in  Hydroxygluaricaciduria (SMP02359); The Oncogenic Action of Fumarate (SMP02295); The oncogenic action of L-2-hydroxyglutarate in  Hydroxygluaricaciduria (SMP02358); The Oncogenic Action of Succinate (SMP02292); Triosephosphate isomerase (SMP00563)

## Associated metabolites
NAD; NADH; Malic acid; Oxalacetic acid; Citric acid (PMID 10592235); Hydrogen Ion

## Gene Ontology
Biological process: malate metabolic process; NADH metabolic process; internal protein amino acid acetylation; tricarboxylic acid cycle; cellular carbohydrate metabolic process; oxaloacetate metabolic process; gluconeogenesis
Cellular component: plasma membrane; mitochondrial matrix; nucleus; mitochondrial inner membrane
Function: l-malate dehydrogenase activity; binding; catalytic activity; oxidoreductase activity; oxidoreductase activity, acting on ch-oh group of donors; oxidoreductase activity, acting on the ch-oh group of donors, nad or nadp as acceptor; malate dehydrogenase activity
Molecular function: L-malate dehydrogenase activity; malate dehydrogenase (NADP+) activity; nucleotide binding
Process: metabolic process; primary metabolic process; carbohydrate metabolic process; cellular carbohydrate metabolic process; cellular metabolic process; organic acid metabolic process; oxoacid metabolic process; carboxylic acid metabolic process; oxidation reduction; dicarboxylic acid metabolic process; malate metabolic process

## References
PMID 14702039, PMID 15489334, PMID 15592455, PMID 19608861, PMID 20167786